Complex: RXRalpha-RXRalpha retinoic acid receptor complex
Organism: Mus musculus
Complex Portal accession: CPX-672
Also called: NR2B1-NR2B1 complex
Assembly: Homodimer

Member of the nuclear receptor family of ligand-regulated transcription factor complexes controlling the expression of numerous genes with a role in cellular differentiation, proliferation and apoptosis. Retinoid X nuclear receptors (RXRs) forms transcriptionally active homodimers although their physiological significance is not clear.

Properties: All RXR dimers cooperatively bind response elements composed of two hexameric half-sites arranged in a direct repeat configuration with characteristic inter-half-site spacings of 1-5 base-pairs (known as DR1-DR5, respectively), giving the complex specificity for a 12-mer motif. DR motifs are asymmetric and can be read in one direction only. RXR homodimers preferentially bind to DR1. RXR first dimerizes, then binds to the DNA which involves polar functional groups in the minor grooves of DNA, as well as a well-ordered hydration spine associating with the DNA structure. A minor groove compression at the protein-protein junction is also electrostatically favorable.

Gene Ontology: retinoic acid-responsive element binding (GO:0044323); retinoic acid binding (GO:0001972); DNA-binding transcription factor activity, RNA polymerase II-specific (GO:0000981); mRNA transcription from RNA polymerase II promoter (GO:0042789); RNA polymerase II transcription factor complex (GO:0090575); positive regulation of transcription from RNA polymerase II promoter (GO:0045944); retinoic acid receptor signaling pathway (GO:0048384)

Components:
1. Rxra (Retinoic acid receptor RXR-alpha, UniProt P28700), 2 copies

Ligands: 9-cis-retinoic acid (CHEBI:50648)
Evidence: biological system reconstruction evidence based on orthology evidence used in manual assertion (ECO:0005544)
References: PMID 25645674, PMID 10669605, PMID 1312497